MetaCyc pathway: 4-hydroxy-4-methyl-L-glutamate biosynthesis

2 reactions in ModelSEED biochemistry, ordered through shared intermediates.

1. rxn18929 | gamma-methyl-gamma-hydroxy-alpha-ketoglutaric aldolase | CPD-187 <=> 2 Pyruvate | EC 4.1.3.17; dG'0 4.2 +/- 0.6 kcal/mol (eQuilibrator)
2. rxn41307 | HMOG transaminase | CPD-187 + L-Amino-Acids <=> 2-Oxo-carboxylates + (2S,4S)-4-amino-2-hydroxy-2-methylpentanedioic acid

Classes: Other Amino Acid Biosynthesis; Amino Acid Biosynthesis